(2S,3R)-3-hydroxybutane-1,2,3-tricarboxylate (Homo sapiens): relations recorded in Recon X
Pathway Commons derived these pairs by rule from the database's reactions. Any PMIDs belong to those reactions, and may not test the pair.

(2S,3R)-3-hydroxybutane-1,2,3-tricarboxylate is produced from (Z)-but-2-ene-1,2,3-tricarboxylate [PMID 856801, 7675781].
(2S,3R)-3-hydroxybutane-1,2,3-tricarboxylate is used to produce (Z)-but-2-ene-1,2,3-tricarboxylate [PMID 856801, 7675781].